Organism: Homo sapiens

Components:
- MLH1 (DNA mismatch repair protein Mlh1, UniProt P40692)
- MLH3 (DNA mismatch repair protein Mlh3, UniProt Q9UHC1)

Disease: Any hereditary nonpolyposis colon cancer in which the cause of the disease is a mutation in the MLH3 gene [MONDO:0013725].
Rhea reactions: 3.1.-.-, RHEA:13065
Reactome: R-HSA-914134
Evidence: biological system reconstruction evidence based on paralogy evidence used in manual assertion (ECO:0005546)
References: PMID 11292842, PMID 38348856

Complex: MutLgamma endonuclease complex
Complex Portal accession: CPX-9961

Mn2+-dependent endonuclease which nicks a DNA strand containing a pre-existing nick, presumably to provide an entry site for a mispair excision reaction. Required for DNA mismatch repair (MMR), correcting base-base mismatches and insertion-deletion loops resulting from DNA replication, DNA damage or from recombination events between non-identical sequences during meiosis. ATP binding induces a conformational change in the MutSalpha/MSH2-MSH6 (CPX-80) and MutSbeta/MSH2-MSH3 (CPX-77) complexes which converts these to a clamp form that slides along the DNA and leads to recruitment of MutLalpha/MLH1-PMS2 (CPX-9901), MutLbeta/MLH1-PMS1 (CPX-9941) and MutLgamma/MLH1-MLH3. May play a role inthe repair of specific insertions/deletions.

Gene Ontology: MutLgamma complex (GO:0097587); ATP hydrolysis activity (GO:0016887); ATP binding (GO:0005524); endonuclease activity (GO:0004519); meiotic mismatch repair (GO:0000710); nucleus (GO:0005634); mismatched DNA binding (GO:0030983)